Pathway: (S)-allantoin degradation
Organism: Shigella flexneri serotype 5b (strain 8401)

Class: Nitrogen metabolism

Member: Ureidoglycolate lyase, gene allA (SFV_0472), UniProt Q0T788, EC 4.3.2.3
  (S)-ureidoglycolate = urea + glyoxylate [RHEA:11304]
  Cofactors: Ni(2+)
  Evidence for the pathway: by sequence model
